LtbR regulon
Acidothermus cellulolyticus 11B, RegPrecise 3

Biological process: Leucine biosynthesis
Regulator family: IclR
Regulator locus tag: Acel_1592
Regulog: LtbR - Frankineae/Propionibacterineae/Pseudonocardiaceae
Regulator type: Transcription factor
Regulation mode: repressor
Size: 3 genes in 2 operons
Method: comparative genomics reconstruction; positions are relative to the first gene's start codon

Regulated operons:
- leuC-leuD. Site: GATCTCACAATGTGAGACG at -43 (score 4.9). Genes: leuC (Acel_1591): 3-isopropylmalate dehydratase large subunit (EC 4.2.1.33); leuD (Acel_1590): 3-isopropylmalate dehydratase small subunit (EC 4.2.1.33).
- ltbR. Site: CGTCTCACATTGTGAGATC at -32 (score 4.9). Genes: ltbR (Acel_1592): Leucine biosynthesis transcriptional regulator LtbR, IclR family.
